Caption: (A) Small protein YoaI is transcriptionally activated by the PhoR-PhoB system, which is directly stimulated by phosphate starvation and indirectly stimulated by Mg2+ starvation. Under low-Mg2+ conditions, there is no significant change in yoaI transcription, and its expression is activated post-transcriptionally in a PhoQ-independent manner, leading to an increase in YoaI abundance. YoaI binds to the sensor kinase EnvZ and promotes signaling through the EnvZ-OmpR pathway. (B) Overexpression of YoaI causes a PhoQ-dependent growth defect that is independent of its action on EnvZ
Paper: Analysis of stress-induced small proteins in Escherichia coli reveals that YoaI mediates cross-talk between distinct signaling systems. Sangeevan Vellappan, et al. bioRxiv. 2025 Aug 16;18(901). PMC11429745, F9
Pathway figure: YoaI acts as a connector between two-component signaling systems, PhoR-PhoB and EnvZ-OmpR
